Sec24d (MGI:MGI:1916858)
GO-CAM causal activity model. Organism: Mus musculus.

Annotated activities:
- Sec24d acts causally upstream of or within in utero embryonic development [mutant phenotype: PMID 23596517]